kdo2-lipid a (cpd03587) in ModelSEED biochemistry

formula C110H196N2O39P2, charge -6, mass 2232.0; SMILES CCCCCCCCCCCCCC(=O)O[C@H](CCCCCCCCCCC)CC(=O)O[C@@H]1[C@@H](NC(=O)C[C@@H](CCCCCCCCCCC)OC(=O)CCCCCCCCCCC)[C@H](OC[C@H]2O[C@H](OP(=O)([O-])[O-])[C@H](NC(=O)C[C@H](O)CCCCCCCCCCC)[C@@H](OC(=O)C[C@H](O)CCCCCCCCCCC)[C@@H]2O)O[C@H](CO[C@]2(C(=O)[O-])C[C@@H](O[C@]3(C(=O)[O-])C[C@@H](O)[C@@H](O)[C@@H]([C@H](O)CO)O3)[C@@H](O)[C@@H]([C@H](O)CO)O2)[C@H]1OP(=O)([O-])[O-]; InChIKey DIXUKJUHGLIZGU-OIPVZEHTSA-H

Synonyms: (Kdo)2-lipid A; (Kdo)2-lipid A (E. coli); 3-deoxy-alpha-D-manno-oct-2-ulopyranonosyl-(2->4)-3-deoxy-alpha-D-manno-oct-2-ulopyranonosyl-(2->6)-2-deoxy-2-[(3R)-3-(dodecanoyloxy)tetradecanamido]-4-O-phosphonato-3-O-[(3R)-3-(tetradecanoyloxy)tetradecanoyl]-beta-D-glucopyranosyl-(1->6)-2-deoxy-3-O-[(3R)-3-hydroxytetradecanoyl]-2-[(3R)-3-hydroxytetradecanamido]-1-O-phosphonato-alpha-D-glucopyranose; Di[3-deoxy-D-manno-octulosonyl]-lipid A; KDO(2)-lipid (A); KDO2-lipid (A); Kdo2-lipid A (E. coli); Re endotoxin

KEGG C06026; MetaCyc KDO2-LIPID-A; ChEBI 58540; BiGG lipa

Formed in:
- H2O [inside] + ATP [inside] + kdo2-lipid a [inside] => ADP [inside] + Phosphate [inside] + H+ [inside] + kdo2-lipid a [outside] (rxn08787, EC 3.6.3.39)
- H2O + hepta-acylated KDO(2)-lipid (A) => 3 H+ + Palmitate + kdo2-lipid a (rxn08790)
- kdo2-lipid a [outside] <=> kdo2-lipid a [inside] (rxn08791)
- kdo2-lipid iva + 2 generic acyl-acp for lipopolysaccharides <=> kdo2-lipid a + 2 ACP (rxn12332)
- Lauroyl-KDO2-lipid IV(A) + Myristoyl-ACPs <=> kdo2-lipid a + ACP (rxn20223, EC 2.3.1.-, 2.3.1.243)
- 2 di-trans,poly-cis-Undecaprenyl phosphate + 4'-alpha-L-Ara4N-alpha-Kdo-(2->4)-alpha-Kdo-(2->6)-[P4'-alpha-L-ara4N]-lipid A => kdo2-lipid a + 2 Undecaprenyl phosphate alpha-L-Ara4N (rxn25998, EC 2.4.2.43)
- H+ [outside] + kdo2-lipid a [outside] <=> H+ [inside] + kdo2-lipid a [inside] (rxn29646)
- H2O [inside] + ATP [inside] + kdo2-lipid a [outside] => ADP [inside] + Phosphate [inside] + H+ [inside] + kdo2-lipid a [inside] (rxn29771)
- H+ [inside] + kdo2-lipid a [outside] <=> H+ [outside] + kdo2-lipid a [inside] (rxn29845)
- Myristoyl-ACPs + KDO(2)-lipid IV(A) with laurate <=> 2 H+ + kdo2-lipid a + ACP (rxn30016)
Consumed in:
- kdo2-lipid a + ACP <=> Lauroyl-KDO2-lipid IV(A) + Myristoyl-ACP (rxn06848, EC 2.3.1.-)
- kdo2-lipid a + ADP-L-glycero-D-manno-heptose <=> ADP + H+ + heptosyl-kdo2-lipidA (rxn08710, EC 2.4.-.-)
- kdo2-lipid a + phosphatidylethanolamine dihexadec-9enoyl <=> 1,2-Diacyl-sn-glycerol dihexadec-9-enoyl + phosphoethanolamine KDO(2)-lipid (A) (rxn09082)
- kdo2-lipid a + phosphatidylethanolamine dioctadec-11-enoyl <=> 1,2-Diacyl-sn-glycerol dioctadec-11-enoyl + phosphoethanolamine KDO(2)-lipid (A) (rxn09083)
- 2 UDP-glucose + 2 CDPethanolamine + 3 CMP-KDO + kdo2-lipid a + 3 ADP-L-glycero-D-manno-heptose <=> 3 ADP + 2 UDP + 3 CMP + 3 H+ + 2 CDP + lipopolysaccharide (Ecoli) (rxn10088)
- kdo2-lipid a + generic udp-polysaccharide <=> UDP + 3.005 LPS (rxn12305)
- kdo2-lipid a + Undecaprenyl phosphate alpha-L-Ara4N <=> di-trans,poly-cis-Undecaprenyl phosphate + alpha-Kdo-(2->4)-alpha-Kdo-(2->6)-[4-P-L-Ara4N]-lipid A (rxn16623, EC 2.4.2.43)
- H2O + kdo2-lipid a <=> KDO + KDO-lipid A (rxn22230, EC 3.2.1.144)
- kdo2-lipid a + Phospholipids <=> hepta-acylated KDO(2)-lipid (A) + A-GLYCEROL-ESTER (rxn25992)
- 2 ATP + 2 UDP-glucose + UDP-N-acetylglucosamine + 2 UDP-galactose + kdo2-lipid a + 3 ADP-L-glycero-D-manno-heptose + undecaprenyl phosphate-4-amino-4-deoxy-L-arabinose + 0.04 Phosphatidylethanolamine (S. typhimurium) <=> 5 ADP + 5 UDP + 9 H+ + di-trans,poly-cis-Undecaprenyl phosphate + 0.04 1,2 diacylglycerol (S. typhimurium) + lipopolysaccharide core in salmonella (rxn30492)
- kdo2-lipid a + Undecaprenyl phosphate alpha-L-Ara4N => di-trans,poly-cis-Undecaprenyl phosphate (rxn40795, EC 2.4.2.43)
- Bactoprenyl diphosphate + kdo2-lipid a <=> di-trans,poly-cis-Undecaprenyl phosphate + alpha-D-Kdo-(2->4)-alpha-D-Kdo-(2->6)-lipid A 1-diphosphate (rxn40964, EC 2.7.4.29)
- kdo2-lipid a + L-1-PHOSPHATIDYL-ETHANOLAMINE <=> 1,2-Diacyl-sn-glycerol + phosphoethanolamine KDO(2)-lipid (A) (rxn47625)
- kdo2-lipid a + a 1,2-diacyl-sn-glycero-3-phosphoethanolamine <=> a 1,2-diacyl-sn-glycerol + 7-O-[2-aminoethoxy(hydroxy)phosphoryl]-alpha-Kdo-(2->4)-alpha-Kdo-(2->6)-lipid A (rxn49636)
- kdo2-lipid a + 2 Undecaprenyl phosphate alpha-L-Ara4N <=> 2 di-trans,poly-cis-Undecaprenyl phosphate + (beta-L-Ara4N)2-(Kdo)2-lipid A (rxn50382)
- kdo2-lipid a + CPD-17523 <=> 2-Acylglycero-Phosphocholines + hepta-acylated Kdo2 lipid A (E. coli) (rxn58948)